Thiamine diphosphate biosynthesis in Metallosphaera sedula (strain ATCC 51363 / DSM 5348 / JCM 9185 / NBRC 15509 / TH2)

Class: Cofactor biosynthesis

Member: Thiamine thiazole synthase, gene thi4 (Msed_2221), UniProt A4YIV7, EC 2.4.2.59
  hydrogen sulfide + glycine + NAD(+) = ADP-5-ethyl-4-methylthiazole-2-carboxylate + nicotinamide + 3 H2O + H(+) [RHEA:55704]
  Cofactors: Fe(2+)
  Function: Involved in the biosynthesis of the thiazole moiety of thiamine. Catalyzes the conversion of NAD and glycine to adenosine diphosphate 5-(2-hydroxyethyl)-4-methylthiazole-2-carboxylate (ADT), an adenylated thiazole intermediate, using free sulfide as a source of sulfur.
  Evidence for the pathway: by sequence model
